Mutant p53, the Mevalonate Pathway and the Tumor Microenvironment Regulate Tumor Response to Statin Therapy
Mutant p53, the Mevalonate Pathway and the Tumor Microenvironment Regulate Tumor Response to Statin Therapy. Madison Pereira, et al. Cancers (Basel). 2022 Jul;14(14):3500. PMC9323637, F3

The pleiotropic effects of tumor cells, cancer stem-like cells (CSCs), cancer-associated fibroblasts (CAFs) and immune cells within the tumor microenvironment. The mevalonate (MVA) pathway upregulation in tumor cells contributes to increased protein prenylation and activation of GTPases, including Rho, and increased Hippo pathway activity, specifically YAP. MVA pathway activity, as well as Rho and YAP, contribute to epithelial to mesenchymal transition of tumor cells and therapy resistance. MVA pathway upregulation activates the ERRα pathway in CSCs, which in turn stimulates multiple proto-oncogenes, enhancing the propagation of CSCs and promoting therapy resistance. Rho activation increases stemness of CAFs, which also contribute to increased HMG-CoA synthase 1 (HMGCS1) and HMG-CoA reductase (HMGCR) expression, sustaining increased MVA pathway expression. Upregulated MVA signaling also alters immune cell function by stimulating T-cells’ shift to aerobic glycolysis, fueling MVA metabolism as well as increased SREBP-2 activity. The non-sterol branch of the MVA pathway is also implicated in increasing T-cell proliferation, migration and cytotoxic responses. Macrophage survival is also promoted in a Rac-1-dependent manner. Together, the various cell types within the tumor microenvironment contribute to the promotion of tumorigenesis.

Possible Homo sapiens genes, matched automatically to the figure's text: PPARGC1A, NOTCH2, HMGCS1, HMGCR, RHO, ARF6, RAB11B
Possible Mus musculus genes, matched automatically to the figure's text: Ppargc1a, Notch2, Hmgcs1, Hmgcr, Rho, Arf6, Rab11b
